# hdhA

Organism: Escherichia coli K-12 MG1655
Source: RegulonDB 14.5
Location: 1697273-1698040, reverse strand
Promoter sequences: the transcription start is the capital letter

Genes in order:
1. hdhA (b1619): 7-α-hydroxysteroid dehydrogenase

Transcription units:
- hdhA, from promoter hdhAp, start -82 from hdhA, sequence tattcccgcccggctcattgcagcgaaataatcctctctttatctgctatacctggtagtGtcctttcctcaaggttaatg. Weak evidence.
